Type: protein
Organism: Homo sapiens

Curated causal relations that act on it:
MMP2 (72 kDa type IV collagenase) up-regulates the activity of [this protein] by cleavage.
  Evidence (PMID 9211848): Induction of Cell Migration by Matrix Metalloprotease-2 Cleavage of Laminin-5 MMP2 cleaved the Ln-5 gamma2 subunit at residue 587, exposing a putative cryptic promigratory site on Ln-5 that triggers cell motility. This altered form of Ln-5 is found in tumors and in tissues undergoing remodeling, but not in quiescent tissues. Cleavage of Ln-5 by MMP2 and the resulting activation of the Ln-5 cryptic site may provide new targets for modulation of tumor cell invasion and tissue remodeling.

Regulated entity: LAMC2
Identifier: Q13753
Protein name: Laminin subunit gamma-2